Ciguatoxins
Mus musculus, Comparative Toxicogenomics Database, MeSH D002922

Ciguatoxins affects the expression of mRNA:
- Adgre1, Adgre4, Adgrf1, Adgrf5, Adgrg1, Adgrl1, Agap1, Aifm1, Arhgef28, Asap1, Atxn3, Axin2, B3galt1, Bag3, Bag6, Baiap2l1, Bbc3, Bcar1, Bcar3, Bcl2a1b, Bcl2l1, Bcl6, Bclaf1, Bhlha15, Bhmt, Blm, Bloc1s5, Bmf, Bnip3, Brap, Bri3, Brpf1, Bsg, Bysl, C1qtnf12, C1qtnf5, C3, Cabyr, Cad, Calcrl, Calml4, Camk1d, Camk2b, Camkk2, Caprin1, Ca14, Ca3, Carmil1, Cbr2, Cbx6, Ccdc25, Ccl2, Ccn1, Ccnl2, Cd14, Cd1d2, Cd248, Cd300lf, Cd52, Cd63, Cd74, Cdc37l1, Cdc40, Cdh1, Cdh16, Cdk2ap2, Cdkn1a, Cdo1, Cebpb, Cebpd, Cela1, Cep131, Ces1g, CES2, Cfl1, Cflar, Cgref1, Chd1l, Chd7, Chfr, Chgb, Chka, Chmp4b, Chordc1, Cidea, Cideb, Cidec, Cirbp, Cish, Ckm, Ckmt2, Cks1b, Cks2, Clca1, Cldn1, Cldn10, Cldn3, Cldn5, Clec2d, Clec4b1, Clip1, Clstn1, Cltrn, Clybl, Cndp2, Cntrl, Cobll1, Col13a1, Colec12, Commd7, Comt, Cops2, Cox6a2, Cpb1, Cpm, Cpn1, Cpne1, Cpsf2, Cpt1a, Crat, Crb3, Crcp, Creb3l2, Creb3l3, Crisp4, Cstf3, Ctps2, Ctrc, Ctrl, Cx3cl1, Cxadr, Cxcl10, Cxcl12, Cxcl13, Cyb561a3, Cyp24a1, Cyp26a1, Cyp27a1, Cyp2b10, Cyp2b13, Cyp2b9, Cyp2e1, Cyp2j11, Cyp2j13, Cyp2j9, Cyp39a1, Cyp3a44, CYP4A1, Cyp4a10, Cyp4a14 (PMID 18353800)
- Cyp4b1, Cyp51, Cyp7a1, Cyp8b1, Cyth1, Cytip, Dab2, Dact2, Dapk2, Dcc, Dct, Dctn5, Dcun1d3, Ddit4, Ddx42, Dedd2, Defa29, Defa3, Defa4, Defb1, Defb29, Dennd2b, Dennd2d, Dennd3, Derl3, Dexi, Dhcr24, Dhcr7, Dhrs4, Dhx57, Dido1, Dixdc1, Dmbt1, Dnajb1, Dnajb2, Dnajb9, Dnajc12, Dnase2a, Dtnbp1, Dtymk, Dus2, Dusp12, Dusp6, Dusp7, Dut, Dync1li1, Dynll1, E2f2, Eci2, Eef2, Efna1, Egf, Egfr, Egr1, Ehmt1, Eif1, Eif3k, Eif4ebp3, Eif5a, ELA2, Ell2, Elmod2, Elmod3, Enc1, Eno1, Enpp2, Epb41, Epha1, Ephx1, Ephx2, Epm2aip1, Erdr1x, Erlin1, Ero1b, Errfi1, Esam, Esr1, Etnk2, Eya1, Fabp4, Fabp5, Fabp7, Fads3, Fahd1, Far1, Fasn, Fbln5, Fbxo31, Fcgr1, Fdft1, Fdps, Fermt2, Fgf21, Fign, Fkbp11, Fkbp4, Fkbp5, Fkbp8, Fmo2, Fmo6, Fnbp1l, Folr1, Fos, Foxk2, Foxo1, Frmd4b, Fuca2, Fus, Fxyd4, Fyco1, G0s2, G3bp1, G6pc1, Gadd45a, Gadd45g, Galnt11, Galnt14, Galnt2, Galnt3, Gamt, Garem1, Gas1, Gatm, Gcc1, Gck, Gmcl1, Gcnt1, Gdf15, Gga3, Ghr, Gipc2, Gja5, Gjb1, Gk, Glb1l, Glis2, Glul, Glyat, Gmppb, Gnpnat1, Golga1, Got1, Gpd2, Gpld1, Gpr155, Gpsm2, Gpt2, Gpx3, Grem2, Grhl1, Grid1 (PMID 18353800)
- Grn, Grpel2, Gse1, Gsn, Gsta1, Gsta2, Gstm5, Gstt2, Gstt3, Gtf2a2, Gvin1, H2ac25, H2bc12, H2-T13, H2-M3, H2-Q10, H3c14, H3c4, H3f3b, H4c9, Hacd2, Hadha, Hamp, Hamp2, Hba-a1, Hbb-b1, Hcn3, Hdac4, Hdhd3, Hectd2, Herpud1, Hes6, Hgd, Hic2, Hlf, Hmga2, Hmgcr, Hmgcs1, Hmgcs2, Hmgn2, Hnrnpdl, Hormad1, Hoxa7, Hoxb2, Hoxd13, Hpd, Hpn, Hpx, Hras, Hsd17b13, Hsd3b1, Hsd3b5, Hspa1a, Hspa2, Hspa4l, Hspa8, Htra1, Hyal1, Id1, Id2, Id3, Idi1, Ier5, Ifi27, Ifi47, Ifitm2, Ifrd1, Igf1, Igfbp1, Igfbp4, Ighg, Igk-V21, Iglv1, Igtp, Iigp1, Il1b, Il1r1, Il6st, Impa2, Ing5, Inhba, Inhbb, Inhbe, Inmt, Insig1, Insig2, Ip6k2, Ipmk, Ipo7, Irf1, Irgm1, Irgm2, Irx1, Isg15, Ivns1abp, Jade2, Junb, Kap, Kcnj16, Kcnn2, Kcnq3, Kdm2a, Kdm6b, Klf10, Klf2, Klf9, Klhl21, Klhl22, Klk12, Klk1b16, Klk1b26, Klk1b3, Klk5, Klk6, Kng1, Krt18, Ktn1, L3mbtl2, Lair1, Lamp3, Lbp, Lcn12, Lcp1, Ldb1, Ldhb, Ldlr, Leap2, Leng9, Lepr, Lgals4, Lgals6, Lgr4, Lgr5, Lin7a, Litaf, Lmbr1l, Lmnb2, Lmo4, Loricrin, Lpcat3, Lpin1, Lpin2, Lpl, Lrig1, Lrp1, Lrp2, Lrpap1, Lrrc3, Lrrc41, Lss (PMID 18353800)
- Ly6a, Ly6c1, Lztfl1, Lzts2, Madd, Mafb, Maff, Mal2, Map1lc3b, Map3k14, Map3k5, Map3k6, Map7, Mapt, Marcks, Marco, Marveld1, Mat1a, Mbd1, Mbnl2, Mcm10, Mdh1, Meg3, Megf9, Mela, Mfap2, Mfhas1, Mfsd2a, Mgat1, Mogat1, Mgll, Mgst3, Mid1ip1, Minpp1, Miox, Mitf, Mknk2, Mlst8, Mlxipl, Mmp14, Mogs, Morc2a, Morf4l2, Mpv17l, Mpzl2, Mrpl38, Mrpl50, Msmo1, Mt1, Mt2, Mta2, Mtch2, Mtfmt, Mtss1, Mup1, Mvd, Myc, Myh1, Myh2, Myh4, Myh7, Myh9, Myl1, Myl3, Mylip, Mylpf, Myo1e, Myoc, Nab2, Nans, Ncoa4, Ndrg1, Nek4, Neurod2, Nfkbia, Nfkbie, Nfkbiz, Nfyb, Nherf4, Nkd1, Notch2, Npm3, Nqo1, Nr1i2, Nr1i3, Nrp1, Nrtn, Nsd2, Nt5e, Nuak2, Nucb2, Nudt19, Nudt4, Nudt7, Nup35, Oasl1, Odf2, Oga, Onecut1, Or14j3, Or2a52, Or4c35, Ormdl3, Osbpl11, Oxct1, Pak1, Palmd, Paox, Paqr9, Parp14, Pcdh12, Pcolce2, Pcsk9, Pctp, Pde4b, Pde9a, Pdha1, Pdia2, Pdia6, Pdk4, Pdpk1, Pdzk1ip1, Per1, Pes1, Pex1, Pex11a, Pex16, Pfkfb2, Pgam2, Pgk2, Phc3, Phf11, Phf21a, Phf8, Phlda1, Pi4ka, Pias3, Pik3r1, Pim3, Pip4k2b, Plaat3, Plcl2, Pld1, Plin4, Plk2, Plk3, Plpbp, Plscr1, Plscr2, Plxna2, Pnlip (PMID 18353800)
- Pnliprp1, Pnliprp2, Pnp, Pnpla2, Polr3k, Por, Ppan, Ppara, Ppargc1a, Ppargc1b, Ppic, Ppid, Ppil1, Ppm1m, Ppp1r10, Ppp1r14c, Ppp1r1a, Ppp1r3b, Ppp1r3g, Ppp2r2d, Ppp2r5e, Pprc1, Ppt2, Prdm2, Prim1, Prkd3, Prodh, Prss2, Prss27, Psmb9, Psmc5, Psmd9, Psme3, Psph, Pten, Tep1, Ptp4a1, Ptprz1, Pttg1ip, Pxmp4, Pycr2, Pygl, Pzp2, Rab24, Rab30, Rab6b, Rab7, Rabgap1l, Raet1a, Rapgef3, Rapgef4, Rapgef5, Raph1, Rasgef1b, Rassf7, Rbbp8, Rbm3, Rbms1, Rc3h2, Rcl1, Reg1, Reg2, Rhbdd2, Rhcg, Rhobtb1, Rigi, Rnase1, Rnd3, Rnf103, Rnf149, Rnf186, Rnf4, Rrbp1, Rrm2, Rtf1, Rtkn, Rtn4rl1, S100g, Saa3, Sc5d, Scara5, Scgb1a1, Sdc4, Sdf2l1, Sds, Sdsl, Sec14l4, Sec22c, Sec23b, Sec61g, Selenbp1, Selenbp2, Selenok, Serinc3, Serpina10, Serpina4-ps1, Serpina7, Serpini2, Sertad1, Sf3b1, Sfmbt1, Sftpc, Sp5, Sgms1, Sgsm1, Sh3pxd2a, Siah2, Sik1, Sin3b, Siva1, Slc10a2, Slc12a1, Slc16a4, Slc16a7, Slc16a9, Slc17a1, Slc19a1, Slc22a2, Slc22a21, Slc22a4, Slc22a5, Slc22a6, Slc25a10, Slc25a15, Slc25a16, Slc25a22, Slc25a25, Slc25a32, Slc25a35, Slc25a4, Slc25a51, Slc26a4, Slc27a2, Slc2a2, Slc2a4, Slc30a2, Slc34a1, Slc34a3, Slc35d2, Slc37a4, Slc38a2, Slc38a4, Slc40a1, Slc5a8, Slc66a2, Slc6a18, Slc6a9, Slc7a2, Slc7a7, Slc7a8, Slc8b1, Slco1a4 (PMID 18353800)
- Slco3a1, Snrpb, Snrpd1, Snupn, Snx10, Snx17, Socs2, Sorbs2, Sostdc1, Sox18, Sox9, Spata13, Spink1, Spon2, Spsb4, Sqle, Srd5a1, Srebf1, Srm, Srp19, Srpk2, Srrm1, Srsf1, Srsf4, Srsf5, Srsf6, Ssbp3, Sspo, Ssr1, Sstr2, St3gal5, St6gal2, St6galnac2, Stac, Star, Stard13, Stard4, Stat1, Stk17b, Stk35, Stmn2, Stra6, Sts, Stx2, Sucnr1, Sulf2, Sult1d1, Sun2, Svil, Syt15, Syvn1, Tacc2, Tada2a, Taf12, Tagln3, Tat, Tbx3, Tcl1b2, Tcp11l2, Tdo2, Tecr, Terf1, Tfcp2l1, Tff3, Tfrc, Tgm1, Thbd, Thrsp, Tiam2, Ticam2, Timd2, Timm9, Timp3, Tinag, Tiparp, Tjp3, Tlr2, Tmc7, Tmed3, Tmed5, Tmed9, Tmem25, Tmem39a, Tmem50b, Tnfaip3, Tnfaip8, Tnfrsf1b, Tnfsf12, Tnfsf13b, Tnni2, Tnnt3, Tns1, Tob2, Tpd52l1, Tpm1, Tpm3, Traf5, Treh, Treml4, Trf, Trib3, Trim68, Trip4, Trp53bp2, Trp53inp1, Trpm7, Tsc22d3, Tsen2, Tsg101, Tspan3, Ttn, Tuba1c, Tuba4a, Tuba-rs1, Tubb2a, Tubb5, Txnip, Uba7, Ubap1, Ubc, Ube2e2, Ube2g1, Ube2i, Ube2v1, Ube4a, Ubxn4, Ugcg, Ugt3a2, Ulk1, Umod, Ung, Upp2, Usf2, Usp2, Usp27x, Usp34, Usp38, Vasn, Vcam1, Vdr, Vps13a, Vsig2, Vstm2l, Wasl, Wfdc15b, Wfdc2, Wwtr1, Xpo1, Yipf5, Ypel5 (PMID 18353800)
- Zbp1, Zbtb12, Zbtb18, Zbtb26, Zbtb33, Zcchc10, Zdhhc5, Zeb2, Zfp322a, Zfp329, Zfp35, Zfp422-ps, Zfp503, Zfp612, Zfp617, Zfp622, Zfp672, Zfp707, Zpr1 (PMID 18353800)
